amiloride, hydrochlorothiazide drug combination
Homo sapiens, Comparative Toxicogenomics Database, MeSH C010247

Effects on cell and tissue processes:
- amiloride, hydrochlorothiazide drug combination results in decreased regulation of blood pressure, in Cardiovascular System (PMID 8984227)
